# Pyrithyldione (INN)
KEGG drug D07329

Properties:
  Formula: C9H13NO2
  Exact mass: 167.0946
  Mol weight: 167.20

Efficacy:
  Sedative-hypnotic

Interactions:
  Drug interaction

Classification:
  Anatomical Therapeutic Chemical (ATC) classification > N NERVOUS SYSTEM > N05 PSYCHOLEPTICS > N05C HYPNOTICS AND SEDATIVES > N05CE Piperidinedione derivatives > N05CE03 Pyrithyldione

Comment:
  ATC code: N05CE03

Cross-references:
  CAS: 77-04-3
  PubChem: 51091666
  LigandBox: D07329
  NIKKAJI: J22.049C
